MNXR170723: 3-geranyl-3-[(Z)-2-isocyanoethenyl]-1H-indole cyclase (12-epi-hapalindole U-forming)

Reaction: 3-geranyl-3-[(Z)-2-isocyanoethenyl]-1H-indole = 12-epi-hapalindole U
Mass and charge balanced.
Compounds:
- 3-geranyl-3-[(Z)-2-isocyanoethenyl]-1H-indole (MNXM1108577; chebi:140439), C21H24N2, charge 0, SMILES [C-]#[N+]/C=C\C1(C/C=C(\C)CCC=C(C)C)C=NC2=C1C=CC=C2
- 12-epi-hapalindole U (MNXM746182; chebi:140441), C21H24N2, charge 0, SMILES [C-]#[N+][C@@H]1[C@@H]2C3=CNC4=C3C(=CC=C4)C(C)(C)[C@H]2CC[C@@]1(C)C=C
EC numbers: 5.5.1.32 (12-epi-hapalindole U synthase)

The same reaction in each source database:
- KEGG R12005 (3-geranyl-3-[(Z)-2-isocyanoethenyl]-1H-indole cyclase (12-epi-hapalindole U-forming)): 3-Geranyl-3-[(Z)-2-isocyanoethenyl]-1H-indole <=> 12-epi-Hapalindole U
- MetaCyc RXN-19273: 3-geranyl-3-[(Z)-2-isocyanoethenyl]-1H-indole => 12-epi-hapalindole U
- Rhea 56452: 3-geranyl-3-[(Z)-2-isocyanoethenyl]-1H-indole = 12-epi-hapalindole U
